Possible Homo sapiens genes, matched automatically to the figure's text: BBS1, BBS4, NPHP3, APC, GSK3B

Caption: Canonical wingless/integrated (Wnt) signalling pathway: (A) In the absence of Wnt ligands, dishevelled (Dvl) forms a destruction complex with Axin, Glycogen synthase kinase-3β (Gsk3β), casein kinase 1 (CK1), adenomatous polyposis coli (APC). This destruction complex phosphorylates β-catenin (β-Cat) and triggers its proteosomal degradation. (B) In presence of Wnt ligands, it binds to frizzled (Fz) receptors. This phosphorylates Dvl thereby disassembling the destruction complex. β-Catenin (β-Cat) evades proteosomal degradation and is transported to the nucleus where it dimerizes with T-cell factor/lymphoid enhancer factor (TCF). This triggers expression of cell proliferative and differentiation genes. (Modified and redrawn using BioRender.com []).
Paper: Nephronophthisis-Pathobiology and Molecular Pathogenesis of a Rare Kidney Genetic Disease. Shabarni Gupta, et al. Genes (Basel). 2021 Nov;12(11):1762. PMC8623546, F7
Pathway figure: Nephronophthisis-Pathobiology and Molecular Pathogenesis of a Rare Kidney Genetic Disease
